a (2E)-15-methylhexadec-2-enoyl-[acp] (cpd48430) in ModelSEED biochemistry

formula C31H56N3O9PR2S, charge 0; SMILES *[NH2+][C@@H](COP(=O)([O-])OCC(C)(C)[C@@H](O)C(=O)NCCC(=O)NCCSC(=O)/C=C/CCCCCCCCCCCC(C)C)C(*)=O

Synonyms: a (2E)-15-methylhexadec-2-enoyl-[acyl-carrier protein]

MetaCyc 15-Methyl-Hexadec-2-enoyl-ACPs

Formed in:
- a (3R)-3-hydroxy-15-methylhexadecanoyl-[acp] <=> H2O + a (2E)-15-methylhexadec-2-enoyl-[acp] (rxn57676)
- NAD + a 15-methylhexadecanoyl-[acp] <=> NADH + H+ + a (2E)-15-methylhexadec-2-enoyl-[acp] (rxn57958)
- NADP + a 15-methylhexadecanoyl-[acp] <=> NADPH + H+ + a (2E)-15-methylhexadec-2-enoyl-[acp] (rxn58241)